Reaction: (6R)-L-erythro-5,6,7,8-tetrahydrobiopterin (MNXM1364259) + a 1-O-alkyl-sn-glycerol (MNXM728899) + O2 (MNXM735438) = a 1-(1-hydroxyalkyl)-sn-glycerol (MNXM5414) + (6R)-L-erythro-6,7-dihydrobiopterin (MNXM730235) + H2O (WATER)
Not balanced or not checked.
Compounds:
- (6R)-L-erythro-5,6,7,8-tetrahydrobiopterin (MNXM1364259; chebi:59560), C9H15N5O3, charge 0, SMILES C[C@H](O)[C@H](O)[C@H]1CNC2=C(N1)C(=O)NC(N)=N2
- a 1-O-alkyl-sn-glycerol (MNXM728899; chebi:15850), C3H7O3*, charge 0, SMILES [*]OC[C@@H](O)CO
- O2 (MNXM735438; chebi:15379), O2, charge 0, SMILES O=O
- a 1-(1-hydroxyalkyl)-sn-glycerol (MNXM5414; chebi:73418), C4H9O4*, charge 0, SMILES [*]C(O)OC[C@@H](O)CO
- (6R)-L-erythro-6,7-dihydrobiopterin (MNXM730235; chebi:43120), C9H13N5O3, charge 0, SMILES C[C@H](O)[C@H](O)[C@H]1CNC2=NC(N)=NC(=O)C2=N1
- H2O (WATER; mnx:WATER), H2O, charge 0, SMILES [H]O[H]

The same reaction in each source database:
- ModelSEED: O2 + Tetrahydrobiopterin + 1-Alkyl-sn-glycerol = H2O + Dihydrobiopterin + 1-Hydroxyalkyl-sn-glycerol

Names: 1-alkyl-sn-glycerol,tetrahydrobiopterin:oxygen oxidoreductase; 1-Alkyl-sn-glycerol,tetrahydrobiopterin:oxygen oxidoreductase; R04044; alkylglycerol monooxygenase
EC numbers: 1.14.16.5 (alkylglycerol monooxygenase)
Source identifiers: ModelSEED rxn06568
MetaNetX MNXR152367
